hsa-miR-6831-3p
Homo sapiens, miRTarBase

Content: experimentally tested microRNA to target interactions; genes are those of the organism named

Weak evidence from HITS-CLIP, PMID 19536157 (2):
EIF5A2 MAPK14

Weak evidence from HITS-CLIP, PMID 23313552 (2):
- TPM1 (tropomyosin 1)
- THOC2 (THO complex subunit 2)

Weak evidence from HITS-CLIP, PMID 23824327 (5):
- KAT6B (lysine acetyltransferase 6B)
- MMAB (metabolism of cobalamin associated B)
- SLC35G1 (solute carrier family 35 member G1)
- TAS2R30 (taste 2 receptor member 30)
- TOR1AIP2 (torsin 1A interacting protein 2)

Weak evidence from PAR-CLIP, PMID 20371350 (3):
- PRICKLE1 (prickle planar cell polarity protein 1)
- NLGN4X (neuroligin 4 X-linked)
- SDCBP (syndecan binding protein)

Weak evidence from PAR-CLIP, PMID 21572407 (4):
DDHD2, SERP1, PAG1, LYRM2

Weak evidence from PAR-CLIP, PMID 22012620 (4):
CMTM6 MED13 SRSF10 SPRING1

Weak evidence from PAR-CLIP, PMID 22100165 (5):
- CPPED1 (calcineurin like phosphoesterase domain containing 1)
- DCUN1D5 (defective in cullin neddylation 1 domain containing 5)
- PCNX1 (pecanex 1)
- RCBTB1 (RCC1 and BTB domain containing protein 1)
- ZBTB10 (zinc finger and BTB domain containing 10)

Weak evidence from PAR-CLIP, PMID 23446348 (1):
- PGPEP1 (pyroglutamyl-peptidase I)

Weak evidence from PAR-CLIP, PMID 23592263 (7):
- AKAP11 (A-kinase anchoring protein 11)
- C9orf78 (chromosome 9 open reading frame 78)
- H2AC12 (H2A clustered histone 12)
- METTL21A (methyltransferase 21A, HSPA lysine)
- NACC1 (nucleus accumbens associated 1)
- TGOLN2 (trans-golgi network protein 2)
- YBX1 (Y-box binding protein 1)

Weak evidence from PAR-CLIP, PMID 27292025 (3):
- GPI (glucose-6-phosphate isomerase)
- THAP1 (THAP domain containing 1)
- PCF11 (PCF11 cleavage and polyadenylation factor subunit)
